L-leucine biosynthesis in Chlorobium chlorochromatii (strain CaD3)

Class: Amino-acid biosynthesis

Sub-pathway: L-leucine from 3-methyl-2-oxobutanoate
Step 3 of 4: 3-isopropylmalate dehydrogenase, gene leuB (Cag_1901), UniProt Q3APC4, EC 1.1.1.85
  (2R,3S)-3-isopropylmalate + NAD(+) = 4-methyl-2-oxopentanoate + CO2 + NADH [RHEA:32271]
  Cofactors: Mg(2+), Mn(2+)
  Location: Cytoplasm
  Function: Catalyzes the oxidation of 3-carboxy-2-hydroxy-4-methylpentanoate (3-isopropylmalate) to 3-carboxy-4-methyl-2-oxopentanoate. The product decarboxylates to 4-methyl-2 oxopentanoate.
  Evidence for the pathway: by sequence model
